Organism: Homo sapiens
Source: UniProt family, family

Members (2):
- CRYL1, HADH

Category: 3-hydroxyacyl-CoA dehydrogenase